PPIC: innate immunity interactions
Curated in InnateDB. Organism: Homo sapiens.

KDM4A interacts with PPIC (transcriptional regulation; PPIC dna). chromatin immunoprecipitation array, epithelial cell, osteosarcoma cell line, PMID 23168260